EC 1.1.1.85: 3-isopropylmalate dehydrogenase (BRENDA) (part 3 of 8)
Reaction: (2R,3S)-3-isopropylmalate + NAD+ = (2S)-2-isopropyl-3-oxosuccinate + NADH + H+

KM (continued):
- 0.013 mM for (2R,3S)-3-isopropylmalate (pH 7.6, 20°C, stopped flow experiment); Thermus thermophilus [Graczer 2013]
- 0.013 mM for 3-ethylmalate; Acidithiobacillus ferrooxidans [Matsunami 1998]
- 0.0133 mM for DL-3-isopropylmalate (pH 8.0, 60°C, mutant V126F); Thermus thermophilus [Suzuki 2002]
- 0.014 mM for (2R,3S)-3-isopropylmalate (mutant enzyme N102A, at pH 7.6 and 20°C); Thermus thermophilus [Graczer 2016]
- 0.014 mM for NADP+ (pH 7.3, 21°C, mutant enzyme S226R/D278K/I279Y); Thermus thermophilus [Chen 1996]
- 0.0141 mM for (2R,3S)-3-isopropylmalate (wild type enzyme, at pH 7.6 and 25°C); Shewanella oneidensis [Hamajima 2016]
- 0.0149 mM for NAD+ (pH 8.0, 40°C, reaction with 3-D-isopropylmalate, mutant enzyme C275T); Thermus thermophilus [Suzuki 2001]
- 0.015 mM for (2R,3S)-3-isopropylmalate; Acidithiobacillus ferrooxidans [Matsunami 1998]
- 0.015 mM for (2R,3S)-3-isopropylmalate (pressure 0.1 MPa, 20°C, pH not specified in the publication); Shewanella oneidensis [Kasahara 2009]
- 0.016 mM for (2R,3S)-3-isopropylmalate (wild type enzyme, at pH 7.6 and 20°C); Thermus thermophilus [Graczer 2016]
- 0.016 mM for (2R,3S)-3-isopropylmalate (wild type enzyme, in the presence of 25 mM K+, at pH 7.6 and 20°C); Thermus thermophilus [Graczer 2015]
- 0.016 mM for 3-isopropylmalate (mutant Glu253Ala); Bacillus subtilis [Ohkuri 2007]
- 0.0161 mM for threo-D,L-isopropylmalate (pH 7.6, 70°C, recombinant mutant L134N/V181T/P324T/A335E); Thermus thermophilus [Watanabe 2006a]
- 0.0169 mM for (2R,3S)-3-isopropylmalate (55°C, mutant enzyme A172D); Thermus thermophilus [Akanuma 1997]
- 0.0169 mM for (2R,3S)-3-isopropylmalate (mutant enzyme A172D, at 55°C, pH not specified in the publication); Thermus thermophilus [Akanuma 1997]
- 0.0189 mM for 3-isopropylmalate (mutant Glu253Gln); Bacillus subtilis [Ohkuri 2007]
- 0.019 mM for (2R,3S)-3-isopropylmalate (pH 9.0); Salmonella enterica subsp. enterica serovar Typhimurium [Parsons 1970, Parsons 1969]
- 0.019 mM for dl-erythro-beta-ethylmalate (pH 9.0, 22°C); Pseudomonas aeruginosa [Rabin 1969]
- 0.02 mM for (2R,3S)-3-isopropylmalate (mutant enzyme D245A, at pH 7.6 and 20°C); Thermus thermophilus [Graczer 2016]
- 0.02 mM for (2R,3S)-3-isopropylmalate (pressure 100 MPa, 20°C, pH not specified in the publication); Shewanella benthica [Kasahara 2009]
- 0.02 mM for NADP+ (pH 7.3, 21°C, mutant enzyme D278K, I279T, P325Y and 395-Arg); Thermus thermophilus [Chen 1996]
- 0.022 mM for (2R,3S)-3-isopropylmalate (60°C, pH 7.6, mutant enzyme A172V); Thermus thermophilus [Kotsuka 1996]
- 0.022 mM for NAD+ (pH 8.0, 40°C, mutant V126T); Thermus thermophilus [Suzuki 2002]
- 0.0221 mM for (2R,3S)-3-isopropylmalate (55°C, wild-type enzyme); Thermus thermophilus [Akanuma 1997]
- 0.0221 mM for (2R,3S)-3-isopropylmalate (wild type enzyme, at 55°C, pH not specified in the publication); Thermus thermophilus [Akanuma 1997]
- 0.0226 mM for (2R,3S)-3-isopropylmalate (mutant enzyme S266A, at pH 7.6 and 25°C); Shewanella oneidensis [Hamajima 2016]
- 0.0234 mM for (2R,3S)-3-isopropylmalate (55°C, mutant enzyme A172N); Thermus thermophilus [Akanuma 1997]
- 0.0234 mM for (2R,3S)-3-isopropylmalate (mutant enzyme A172N, at 55°C, pH not specified in the publication); Thermus thermophilus [Akanuma 1997]
- 0.0239 mM for (2R,3S)-3-isopropylmalate (mutant enzyme M106L, at pH 7.6 and 25°C); Shewanella benthica [Hamajima 2016]
- 0.024 mM for (2R,3S)-3-isopropylmalate (kcat/Km: 88000/Msec); Methanocaldococcus jannaschii [Drevland 2007]
- 0.024 mM for NAD+ (pH 8.0, 40°C, mutant V126G); Thermus thermophilus [Suzuki 2002]
- 0.0242 mM for (2R,3S)-3-isopropylmalate (mutant enzyme L132A, at pH 7.5 and 25°C); Arabidopsis thaliana [Lee 2016]
- 0.0244 mM for 3-isopropylmalate (mutant Glu253Val); Bacillus subtilis [Ohkuri 2007]
- 0.025 mM for (2R,3S)-3-isopropylmalate (pressure 0.1 MPa, 20°C, pH not specified in the publication); Shewanella benthica [Kasahara 2009]
- 0.025 mM for (2R,3S)-3-isopropylmalate (wild-type, pH not specified in the publication, temperature not specified in the publication); Arabidopsis thaliana [He 2011a]
- 0.025 mM for NAD+ (pH 8.0, 40°C, wild-type); Thermus thermophilus [Suzuki 2002]
- 0.0254 mM for 3-isopropylmalate (mutant Glu253Trp); Bacillus subtilis [Ohkuri 2007]
- 0.0257 mM for (2R,3S)-3-isopropylmalate (55°C, mutant enzyme A172E); Thermus thermophilus [Akanuma 1997]
- 0.0257 mM for (2R,3S)-3-isopropylmalate (mutant enzyme A172E, at 55°C, pH not specified in the publication); Thermus thermophilus [Akanuma 1997]
- 0.0258 mM for NAD+ (pH 8.0, 40°C, isopropylmalate dehydrogenase wild-type); Thermus thermophilus [Suzuki 2001]
- 0.026 mM for (2R,3S)-3-isopropylmalate (pH 9.0); Acidithiobacillus ferrooxidans [Kawaguchi 1993]
- 0.0267 mM for (2R,3S)-3-isopropylmalate (55°C, mutant enzyme A172Q); Thermus thermophilus [Akanuma 1997]
- 0.0267 mM for (2R,3S)-3-isopropylmalate (mutant enzyme A172Q, at 55°C, pH not specified in the publication); Thermus thermophilus [Akanuma 1997]
- 0.027 mM for (2R,3S)-3-isopropylmalate (pressure 50 MPa, 20°C, pH not specified in the publication); Shewanella oneidensis [Kasahara 2009]
- 0.0278 mM for (2R,3S)-3-isopropylmalate (mutant enzyme D292N, at pH 7.5 and 25°C); Arabidopsis thaliana [Lee 2016]
- 0.028 mM for (2R,3S)-3-isopropylmalate (mutant L134F, pH not specified in the publication, temperature not specified in the publication); Arabidopsis thaliana [He 2011a]
- 0.0303 mM for (2R,3S)-3-isopropylmalate (mutant L133F, pH not specified in the publication, temperature not specified in the publication); Arabidopsis thaliana [He 2011a]
- 0.031 mM for (2R,3S)-3-isopropylmalate (60°C, pH 7.6, wild-type enzyme); Thermus thermophilus [Kotsuka 1996]
- 0.031 mM for NAD+ (pH 7.3, 21°C, mutant enzyme S226R); Thermus thermophilus [Chen 1996]
- 0.032 mM for (2R,3S)-3-isopropylmalate (mutant enzyme E270A, at pH 7.6 and 20°C); Thermus thermophilus [Graczer 2016]
- 0.032 mM for (2R,3S)-3-isopropylmalate (mutant enzyme E270A, in the presence of 25 mM K+, at pH 7.6 and 20°C); Thermus thermophilus [Graczer 2015]
- 0.032 mM for (2R,3S)-3-isopropylmalate (pressure 150 MPa, 20°C, pH not specified in the publication); Shewanella benthica [Kasahara 2009]
- 0.0326 mM for malate (pH 7.3, 21°C, cofactor: NAD+, isopropylmalate dehydrogenase mutant E87Q); Thermus thermophilus [Dean 1995]
- 0.0344 mM for (2R,3S)-3-isopropylmalate (mutant enzyme A266S, at pH 7.6 and 25°C); Shewanella benthica [Hamajima 2016]
- 0.0345 mM for (2R,3S)-3-isopropylmalate (mutant enzyme A268I, at pH 7.6 and 25°C); Shewanella oneidensis [Hamajima 2016]
- 0.0356 mM for (2R,3S)-3-isopropylmalate (mutant enzyme I268A, at pH 7.6 and 25°C); Shewanella benthica [Hamajima 2016]
- 0.037 mM for NAD+ (acIPMDH-ML, pH 8.0, 25°C); synthetic construct [Furukawa 2020]
- 0.038 mM for (2R,3S)-3-isopropylmalate (pressure 200 MPa, 20°C, pH not specified in the publication); Shewanella benthica [Kasahara 2009]
- 0.04 mM for (2R,3S)-3-isopropylmalate (mutant enzyme Y139A, at pH 7.6 and 20°C); Thermus thermophilus [Graczer 2016]
- 0.0407 mM for Tartrate (pH 7.3, 21°C, cofactor: NAD+, wild-type enzyme); Thermus thermophilus [Dean 1995]
- 0.043 mM for (2R,3S)-3-isopropylmalate (pressure 50 MPa, 20°C, pH not specified in the publication); Shewanella benthica [Kasahara 2009]
- 0.044 mM for isopropylmalate (pH 7.6, 60°C); Thermus thermophilus [Wallon 1997b]
- 0.045 mM for 3-(2'-methylthio)ethylmalate (wild-type, pH not specified in the publication, temperature not specified in the publication); Arabidopsis thaliana [He 2011a]
- 0.045 mM for NAD+ (ancIPMDH-IQ, pH 8.0, 25°C); synthetic construct [Furukawa 2020]
- 0.0454 mM for NAD+ (pH 7.3, 21°C, reaction with tartrate, wild-type enzym); Thermus thermophilus [Dean 1995]
- 0.05 mM for 3-methylmalate; Acidithiobacillus ferrooxidans [Matsunami 1998]
- 0.051 mM for thionicotinamide-NAD+ (pH 9.0, 22°C); Pseudomonas aeruginosa [Rabin 1969]
- 0.0515 mM for NAD+ (pH 8.0, 40°C, mutant V126E); Thermus thermophilus [Suzuki 2002]
- 0.053 mM for (2R,3S)-3-isopropylmalate (pressure 150 MPa, 20°C, pH not specified in the publication); Shewanella oneidensis [Kasahara 2009]
- 0.054 mM for NAD+ (acIPMDH-ML, pH 8.0, 40°C); synthetic construct [Furukawa 2020]
- 0.055 mM for (2R,3S)-3-isopropylmalate (pressure 200 MPa, 20°C, pH not specified in the publication); Shewanella oneidensis [Kasahara 2009]
- 0.059 mM for NAD+ (pH 8.0, 60°C, mutant V126A); Thermus thermophilus [Suzuki 2002]
- 0.06 mM for NAD+ (mutant enzyme Y139A, at pH 7.6 and 20°C); Thermus thermophilus [Graczer 2016]
- 0.062 mM for NAD+ (pH 8.0, 40°C, mutant V126I); Thermus thermophilus [Suzuki 2002]
- 0.064 mM for NAD+ (mutant enzyme K185A, at pH 7.6 and 20°C); Thermus thermophilus [Graczer 2016]
- 0.067 mM for NAD+ (ancIPMDH-IQ, pH 8.0, 40°C); synthetic construct [Furukawa 2020]
- 0.0707 mM for (2R,3S)-3-isopropylmalate (mutant enzyme R146A, at pH 7.5 and 25°C); Arabidopsis thaliana [Lee 2016]
- 0.0708 mM for NAD+ (mutant enzyme L106M, at pH 7.6 and 25°C); Shewanella oneidensis [Hamajima 2016]
- 0.0725 mM for NAD+ (pH 8.0, 60°C, mutant V126G); Thermus thermophilus [Suzuki 2002]
- 0.074 mM for 3-tert-butylmalate; Acidithiobacillus ferrooxidans [Matsunami 1998]
- 0.0756 mM for NAD+ (mutant enzyme S266A, at pH 7.6 and 25°C); Shewanella oneidensis [Hamajima 2016]
- 0.076 mM for NAD+ (55°C, mutant enzyme A172D); Thermus thermophilus [Akanuma 1997]
- 0.077 mM for 3-(2'-methylthio)ethylmalate (mutant L133F, pH not specified in the publication, temperature not specified in the publication); Arabidopsis thaliana [He 2011a]
- 0.079 mM for NAD+ (mutant enzyme M106L, at pH 7.6 and 25°C); Shewanella benthica [Hamajima 2016]
- 0.08 mM for threo-Ds-3-Isopropylmalate (60°C); Thermus thermophilus [Yamada 1990]
- 0.0814 mM for NAD+ (wild type enzyme, at pH 7.6 and 25°C); Shewanella oneidensis [Hamajima 2016]
- 0.09 mM for ethylmalate (pH 7.6); Escherichia coli [Wallon 1997b]
- 0.092 mM for (2R,3S)-3-isopropylmalate (pressure 250 MPa, 20°C, pH not specified in the publication); Shewanella oneidensis [Kasahara 2009]
- 0.094 mM for NAD+ (55°C, mutant enzyme A172Q); Thermus thermophilus [Akanuma 1997]
- 0.095 mM for NAD+ (pH 8.0, 60°C, mutant V126S); Thermus thermophilus [Suzuki 2002]
- 0.1 mM for NAD+ (55°C, mutant enzyme A172E); Thermus thermophilus [Akanuma 1997]
- 0.1 mM for NAD+ (pH 9.0); Salmonella enterica subsp. enterica serovar Typhimurium [Parsons 1970, Parsons 1969]
- 0.103 mM for 3-(2'-methylthio)ethylmalate (mutant L134F, pH not specified in the publication, temperature not specified in the publication); Arabidopsis thaliana [He 2011a]
- 0.103 mM for NAD+ (pH 8.0, 60°C, mutant V126T); Thermus thermophilus [Suzuki 2002]
- 0.105 mM for isopropylmalate (pH 7.6, 40°C); Escherichia coli [Wallon 1997b]
- 0.105 mM for NAD+ (55°C, mutant enzyme A172N); Thermus thermophilus [Akanuma 1997]
- 0.105 mM for propylmalate (pH 7.6); Escherichia coli [Wallon 1997b]
- 0.1058 mM for NAD+ (wild type enzyme, at pH 7.6 and 25°C); Shewanella benthica [Hamajima 2016]
- 0.1065 mM for NAD+ (pH 7.3, 21°C, reaction with malate, wild-type enzyme); Thermus thermophilus [Dean 1995]
- 0.108 mM for (2R,3S)-3-isopropylmalate (pressure 250 MPa, 20°C, pH not specified in the publication); Shewanella benthica [Kasahara 2009]
- 0.109 mM for NAD+ (pH 8.0, 60°C, mutant V126E); Thermus thermophilus [Suzuki 2002]
- 0.11 mM for 3-isoamylmalate; Acidithiobacillus ferrooxidans [Matsunami 1998]
- 0.111 mM for NAD+ (pH 8.0, 40°C, mutant V126L); Thermus thermophilus [Suzuki 2002]
- 0.116 mM for NAD+ (55°C, wild-type enzyme); Thermus thermophilus [Akanuma 1997]
- 0.119 mM for (2R,3S)-3-isopropylmalate (mutant enzyme R146K, at pH 7.5 and 25°C); Arabidopsis thaliana [Lee 2016]
- 0.12 mM for NAD+ (at pH 8.0 and 60°C); Sulfolobus acidocaldarius [Takahashi 2016]
- 0.125 mM for (2R,3S)-3-isopropylmalate (mutant enzyme L133A, at pH 7.5 and 25°C); Arabidopsis thaliana [Lee 2016]
- 0.13 mM for NAD+ (60°C, pH 7.6, pH 7.6, mutant enzyme A172V); Thermus thermophilus [Kotsuka 1996]
- 0.131 mM for NAD+ (pH 7.3, 21°C, isopropylmalate dehydrogenase mutant E87G); Thermus thermophilus [Dean 1995]
- 0.139 mM for NAD+ (pH 7.6, 60°C); Thermus thermophilus [Wallon 1997b]
- 0.14 mM for NAD+ (60°C, pH 7.6, wild-type enzyme); Thermus thermophilus [Kotsuka 1996]
- 0.144 mM for NAD+ (pH 8.0, 40°C, mutant V126F); Thermus thermophilus [Suzuki 2002]
- 0.145 mM for (2R,3S)-3-isopropylmalate (mutant enzyme K185A, at pH 7.6 and 20°C); Thermus thermophilus [Graczer 2016]
- 0.157 mM for NAD+ (pH 7.6, 40°C); Thermus thermophilus [Wallon 1997b]
- 0.157 mM for NAD+ (pH 8.0, 40°C, mutant enzyme A31G/G43A/A709G); Thermus thermophilus [Suzuki 2001]
- 0.16 mM for NAD+ (pH 8.0, 40°C, mutant enzyme G43A); Thermus thermophilus [Suzuki 2001]
- 0.166 mM for NAD+ (pH 8.0, 60°C, wild-type); Thermus thermophilus [Suzuki 2002]
- 0.1707 mM for NAD+ (mutant enzyme I268A, at pH 7.6 and 25°C); Shewanella benthica [Hamajima 2016]
- 0.171 mM for NAD+ (mutant Glu253Val); Bacillus subtilis [Ohkuri 2007]
- 0.172 mM for NAD+ (pH 7.6, 70°C, recombinant mutant L134N); Thermus thermophilus [Watanabe 2006a]
- 0.181 mM for NAD+ (pH 7.3, 21°C, isopropylmalate dehydrogenase mutant E87Q); Thermus thermophilus [Dean 1995]
- 0.198 mM for NAD+ (pH 8.0, 60°C, mutant V126I); Thermus thermophilus [Suzuki 2002]
- 0.21 mM for NAD+ (pH 8.0, 70°C, wild-type enzyme); Thermus thermophilus [Akanuma 2019]
- 0.214 mM for tert-butylmalate (pH 7.6); Escherichia coli [Wallon 1997b]
- 0.22 mM for NAD+ (pH 7.5, 70°C, recombinant mutant F3S/S232G); Sulfurisphaera tokodaii [Sasaki 2008]
- 0.225 mM for NAD+ (pH 8.0, 40°C, isopropylmalate dehydrogenase cold-adapted mutant T1155); Thermus thermophilus [Suzuki 2001]
- 0.2379 mM for NAD+ (mutant enzyme A266S, at pH 7.6 and 25°C); Shewanella benthica [Hamajima 2016]
- 0.244 mM for NAD+ (mutant Glu253Trp); Bacillus subtilis [Ohkuri 2007]
- 0.246 mM for NAD+ (mutant Glu253Ala); Bacillus subtilis [Ohkuri 2007]
- 0.246 mM for NAD+ (wild-type); Bacillus subtilis [Ohkuri 2007]
- 0.25 mM for NAD+ (pH 7.5, 70°C, recombinant mutant R284G); Sulfurisphaera tokodaii [Sasaki 2008]
- 0.25 mM for NAD+ (pH 7.6, 20°C, stopped flow experiment); Thermus thermophilus [Graczer 2013]
- 0.255 mM for (2R,3S)-3-isopropylmalate (mutant enzyme D241A, at pH 7.6 and 20°C); Thermus thermophilus [Graczer 2016]
- 0.255 mM for NAD+ (pH 7.6, 70°C, recombinant mutant L134N/V181T/P324T/A335E); Thermus thermophilus [Watanabe 2006a]
- 0.26 mM for NAD+ (mutant enzyme N102A, at pH 7.6 and 20°C); Thermus thermophilus [Graczer 2016]
- 0.273 mM for NAD+ (mutant Glu253Gln); Bacillus subtilis [Ohkuri 2007]
- 0.2785 mM for NAD+ (mutant enzyme A268I, at pH 7.6 and 25°C); Shewanella oneidensis [Hamajima 2016]
- 0.28 mM for NAD+ (pH 9.0, 22°C); Pseudomonas aeruginosa [Rabin 1969]
- 0.29 mM for NAD+ (wild type enzyme, at pH 7.6 and 20°C); Thermus thermophilus [Graczer 2016]
- 0.29 mM for NAD+ (wild type enzyme, in the presence of 25 mM K+, at pH 7.6 and 20°C); Thermus thermophilus [Graczer 2015]
- 0.301 mM for D-malate (pH 7.5, 37°C); Escherichia coli [Khan 2020]
- 0.305 mM for NAD+ (mutant enzyme D217A, at pH 7.6 and 20°C); Thermus thermophilus [Graczer 2016]
- 0.316 mM for isopropylmalate (pH 7.6, 40°C); Thermus thermophilus [Wallon 1997b]
- 0.32 mM for NAD+ (mutant enzyme D241A, at pH 7.6 and 20°C); Thermus thermophilus [Graczer 2016]
- 0.321 mM for NAD+ (pH 7.6, 40°C); Escherichia coli [Wallon 1997b]
- 0.323 mM for 3-(2'-methylthio)ethylmalate (mutant F137L, pH not specified in the publication, temperature not specified in the publication); Arabidopsis thaliana [He 2011a]
- 0.336 mM for NAD+ (pH 7.6, 70°C, recombinant mutant H197K); Thermus thermophilus [Watanabe 2006a]
- 0.341 mM for NAD+ (pH 8.0, 70°C, isopropylmalate wild-type); Thermus thermophilus [Suzuki 2001]
- 0.359 mM for NAD+ (pH 7.6, 70°C, recombinant mutant A335E); Thermus thermophilus [Watanabe 2006a]
- 0.37 mM for NAD+ (pH 7.5, 70°C, recombinant mutant L288P); Sulfurisphaera tokodaii [Sasaki 2008]
- 0.371 mM for NAD+ (pH 7.6, 70°C, recombinant mutant P324T); Thermus thermophilus [Watanabe 2006a]
- 0.375 mM for NAD+ (mutant enzyme D245A, at pH 7.6 and 20°C); Thermus thermophilus [Graczer 2016]
- 0.378 mM for NAD+ (pH 8.0, 60°C, mutant V126F); Thermus thermophilus [Suzuki 2002]
- 0.386 mM for NAD+ (pH 7.3, 21°C, isopropylmalate dehydrogenase mutant E87G); Thermus thermophilus [Dean 1995]
- 0.39 mM for malate; Sulfurisphaera tokodaii [Suzuki 1997]
- 0.39 mM for NAD+ (pH 7.5, 70°C, recombinant wild-type enzyme and mutant F3S); Sulfurisphaera tokodaii [Sasaki 2008]
- 0.391 mM for NAD+ (pH 8.0, 60°C, mutant V126L); Thermus thermophilus [Suzuki 2002]
- 0.4 mM for NAD+ (pH 7.5, 70°C, recombinant mutant F3S/L288P); Sulfurisphaera tokodaii [Sasaki 2008]
- 0.401 mM for NAD+ (pH 7.6, 70°C, recombinant mutant R58L); Thermus thermophilus [Watanabe 2006a]
- 0.41 mM for D-malate (kcat/Km: 14000/Msec); Methanocaldococcus jannaschii [Drevland 2007]
- 0.428 mM for NAD+ (pH 7.6, 70°C, recombinant mutant P56E); Thermus thermophilus [Watanabe 2006a]
- 0.436 mM for 3-(2'-methylthio)ethylmalate (wild-type, pH not specified in the publication, temperature not specified in the publication); Arabidopsis thaliana [He 2011a]
- 0.468 mM for NAD+ (pH 7.6, 70°C, recombinant mutant F53L); Thermus thermophilus [Watanabe 2006a]
- 0.474 mM for NAD+ (mutant Glu253Leu); Bacillus subtilis [Ohkuri 2007]
- 0.502 mM for 3-(2'-methylthio)ethylmalate (wild-type, pH not specified in the publication, temperature not specified in the publication); Arabidopsis thaliana [He 2011a]
- 0.514 mM for NAD+ (pH 7.6, 70°C, recombinant wild-type enzyme); Thermus thermophilus [Watanabe 2006a]
- 0.52 mM for NAD+ (pH 7.6, 70°C, recombinant mutant V61I); Thermus thermophilus [Watanabe 2006a]
- 0.567 mM for NAD+ (pH 7.6, 70°C, recombinant mutant V181T/P324T/A335E); Thermus thermophilus [Watanabe 2006a]
- 0.59 mM for (2R,3S)-3-isopropylmalate (mutant H15Y/E57V/S72I/R85M/Y86A/M208T/F217Y/V238M/R310M, pH 8.0, 37°C); Thermus thermophilus [Suzuki 2010]
- 0.625 mM for NAD+ (pH 7.6, 70°C, recombinant mutant S261N); Thermus thermophilus [Watanabe 2006a]
- 0.63 mM for NAD+ (60°C); Thermus thermophilus [Yamada 1990]
- 0.642 mM for NAD+ (pH 7.6, 70°C, recombinant mutant V181T); Thermus thermophilus [Watanabe 2006a]
- 0.66 mM for NAD+ (mutant enzyme E270A, at pH 7.6 and 20°C); Thermus thermophilus [Graczer 2016]
- 0.66 mM for NAD+ (mutant enzyme E270A, in the presence of 25 mM K+, at pH 7.6 and 20°C); Thermus thermophilus [Graczer 2015]
- 0.673 mM for NAD+ (pH 7.6, 70°C, recombinant mutant D184H); Thermus thermophilus [Watanabe 2006a]
- 0.722 mM for NADP+ (pH 7.3, 21°C, mutant enzyme S226R); Thermus thermophilus [Chen 1996]
- 0.73 mM for NAD+ (acIPMDH-ML, pH 8.0, 70°C); synthetic construct [Furukawa 2020]
- 0.753 mM for (2R,3S)-3-isopropylmalate (mutant enzyme R174K, at pH 7.5 and 25°C); Arabidopsis thaliana [Lee 2016]
- 0.761 mM for Tartrate (pH 7.3, 21°C, cofactor: NAD+, isopropylmalate dehydrogenase mutant E87Q); Thermus thermophilus [Dean 1995]
- 0.778 mM for NAD+ (pH 7.3, 21°C, isopropylmalate dehydrogenase mutant E87Q); Thermus thermophilus [Dean 1995]
- 0.8 mM for NAD+ (pH 9.0); Acidithiobacillus ferrooxidans [Kawaguchi 1993]
- 0.817 mM for Tartrate (pH 7.3, 21°C, cofactor: NADP+, wild-type enzyme); Thermus thermophilus [Dean 1995]
- 0.82 mM for NAD+ (at 70°C, mutant enzyme G43A); Thermus thermophilus [Suzuki 2001]
- 0.9 mM for (2R,3S)-3-isopropylmalate (mutant E57V/S72I/R85M/Y86A/M208T/F217Y/V238M/R310M, pH 8.0, 37°C); Thermus thermophilus [Suzuki 2010]
- 0.9 mM for (2R,3S)-3-isopropylmalate (mutant E57V/S72I/R85M/Y86A/M208T/V238M/R310M, pH 8.0, 37°C); Thermus thermophilus [Suzuki 2010]
- 0.9 mM for NAD+ (mutant E57V/S72I/R85M/Y86A/M208T/V238M/R310M, pH 8.0, 37°C); Thermus thermophilus [Suzuki 2010]
- 0.917 mM for NAD+ (at 70°C, mutant enzyme A31G/G43A/A709G); Thermus thermophilus [Suzuki 2001]
- 0.96 mM for NAD+ (ancIPMDH-IQ, pH 8.0, 70°C); synthetic construct [Furukawa 2020]
- 1 mM for (2R,3S)-3-isopropylmalate (mutant S72I/R85M/Y86A/M208T/F217Y/V238M/R310M, pH 8.0, 37°C); Thermus thermophilus [Suzuki 2010]
- 1 mM for (2R,3S)-3-isopropylmalate (wild-type (2R,3S)-3-isopropylmalate dehydrogenase, pH 8.0, 37°C); Thermus thermophilus [Suzuki 2010]
- 1 mM for (2R,3S)-3-isopropylmalate (wild-type HICDH, pH 8.0, 37°C); Thermus thermophilus [Suzuki 2010]
- 1.01 mM for NAD+ (at 40°C, isopropylmalate dehydrogenase cold-adapted mutant P215); Thermus thermophilus [Suzuki 2001]
- 1.01 mM for NAD+ (pH 8.0, 40°C, mutant V126M); Thermus thermophilus [Suzuki 2002]
- 1.2 mM for NAD+ (mutant E57V/S72I/R85M/Y86A/M208T/F217Y/V238M/R310M, pH 8.0, 37°C); Thermus thermophilus [Suzuki 2010]
- 1.2 mM for NAD+ (mutant H15Y/E57V/S72I/R85M/Y86A/M208T/F217Y/V238M/R310M, pH 8.0, 37°C); Thermus thermophilus [Suzuki 2010]
- 1.21 mM for Tartrate (pH 7.3, 21°C, cofactor: NAD+, mutant enzyme E87G); Thermus thermophilus [Dean 1995]
- 1.5 mM for (2R,3S)-3-isopropylmalate (mutant E57V/S72I/R85M/Y86A/M208T/F217Y/V238M, pH 8.0, 37°C); Thermus thermophilus [Suzuki 2010]
- 1.51 mM for malate (pH 7.3, 21°C, cofactor: NAD+, wild-type enzyme); Thermus thermophilus [Dean 1995]
- 1.573 mM for NADP+ (pH 7.3, 21°C, reaction with tartrate, wild-type enzyme); Thermus thermophilus [Dean 1995]
- 1.6 mM for NAD+ (mutant E57V/S72I/R85M/Y86A/M208T/F217Y/V238M, pH 8.0, 37°C); Thermus thermophilus [Suzuki 2010]
- 1.6 mM for NAD+ (mutant S72I/R85M/Y86A/M208T/F217Y/V238M/R310M, pH 8.0, 37°C); Thermus thermophilus [Suzuki 2010]
- 1.7 mM for NAD+ (mutant E57V/S72I/R85M/Y86A/M208T/F217Y/R310M, pH 8.0, 37°C); Thermus thermophilus [Suzuki 2010]
- 1.7 mM for NAD+ (mutant R85V/Y86A, pH 8.0, 37°C); Thermus thermophilus [Suzuki 2010]
- 1.75 mM for NADP+ (wild-type enzyme); Thermus thermophilus [Chen 1996]
- 1.836 mM for NAD+ (pH 7.3, 21°C, mutant enzyme S226R/D278K/I279Y); Thermus thermophilus [Chen 1996]
- 1.836 mM for NADP+ (pH 7.3, 21°C, reaction with isopropylmalate, wild-type enzyme); Thermus thermophilus [Dean 1995]
- 1.853 mM for NAD+ (pH 7.3, 21°C, reaction with malate, mutant enzyme E87Q); Thermus thermophilus [Dean 1995]
- 1.9 mM for (2R,3S)-3-isopropylmalate (mutant E57V/S72I/R85M/Y86A/M208T/F217Y/R310M, pH 8.0, 37°C); Thermus thermophilus [Suzuki 2010]
- 1.9 mM for NAD+ (wild-type (2R,3S)-3-isopropylmalate dehydrogenase, pH 8.0, 37°C); Thermus thermophilus [Suzuki 2010]
- 1.9 mM for NAD+ (wild-type HICDH, pH 8.0, 37°C); Thermus thermophilus [Suzuki 2010]
- 1.97 mM for NAD+ (pH 8.0, 60°C, mutant V126M); Thermus thermophilus [Suzuki 2002]
- 12 mM for L-malate (pH 9.0); Acidithiobacillus ferrooxidans [Kawaguchi 1993]
- 2.584 mM for NAD+ (pH 7.3, 21°C, reaction with malate, mutant enzyme E87G); Thermus thermophilus [Dean 1995]
- 2.6 mM for (2R,3S)-3-isopropylmalate (mutant R85V/Y86A, pH 8.0, 37°C); Thermus thermophilus [Suzuki 2010]
- 3.56 mM for NAD+ (70°C, isopropylmalate dehydrogenase cold-adapted mutant P215); Thermus thermophilus [Suzuki 2001]
- 3.73 mM for (2R,3S)-3-isopropylmalate (mutant enzyme R136K, at pH 7.5 and 25°C); Arabidopsis thaliana [Lee 2016]
- 31.56 mM for malate (pH 7.3, 21°C, cofactor: NADP+, wild-type enzyme); Thermus thermophilus [Dean 1995]
- 35.59 mM for malate (pH 7.3, 21°C, cofactor: NAD+, isopropylmalate dehydrogenase mutant E87G); Thermus thermophilus [Dean 1995]
- 4 mM for D-malate (pH 9.0); Acidithiobacillus ferrooxidans [Kawaguchi 1993]
- 5.9 mM for homoisocitrate (at pH 8.0 and 60°C); Sulfolobus acidocaldarius [Takahashi 2016]
- 6.579 mM for NADP+ (pH 7.3, 21°C, recation with malate, wild-type enzyme); Thermus thermophilus [Dean 1995]
- 7.7 mM for malate; Acidithiobacillus ferrooxidans [Matsunami 1998]

kcat:
- the cold adaption results from the destabilization of the ternary complex caused by increase in the volume of the residue at position 126; Thermus thermophilus [Suzuki 2002]
- 0.0025 s-1 for (2R,3S)-3-isopropylmalate (mutant enzyme D241A, at pH 7.6 and 20°C); Thermus thermophilus [Graczer 2016]
- 0.0025 s-1 for (2R,3S)-3-isopropylmalate (mutant enzyme K185A, at pH 7.6 and 20°C); Thermus thermophilus [Graczer 2016]
- 0.003 s-1 for (2R,3S)-3-isopropylmalate (mutant enzyme D292N, at pH 7.5 and 25°C); Arabidopsis thaliana [Lee 2016]
- 0.016 s-1 for 3-(2'-methylthio)ethylmalate (wild-type, pH not specified in the publication, temperature not specified in the publication); Arabidopsis thaliana [He 2011a]
- 0.0167 s-1 for 3-(2'-methylthio)ethylmalate (wild-type, pH not specified in the publication, temperature not specified in the publication); Arabidopsis thaliana [He 2011a]
- 0.017 s-1 for (2R,3S)-3-isopropylmalate (mutant enzyme Y181A, at pH 7.5 and 25°C); Arabidopsis thaliana [Lee 2016]
- 0.023 s-1 for (2R,3S)-3-isopropylmalate (mutant enzyme R146K, at pH 7.5 and 25°C); Arabidopsis thaliana [Lee 2016]
- 0.03 s-1 for (2R,3S)-3-isopropylmalate (mutant enzyme R146A, at pH 7.5 and 25°C); Arabidopsis thaliana [Lee 2016]
- 0.033 s-1 for (2R,3S)-3-isopropylmalate (mutant enzyme E270A, at pH 7.6 and 20°C); Thermus thermophilus [Graczer 2016]
- 0.033 s-1 for (2R,3S)-3-isopropylmalate (mutant enzyme E270A, in the presence of K+, at pH 7.6 and 20°C); Thermus thermophilus [Graczer 2015]
- 0.033 s-1 for (2R,3S)-3-isopropylmalate (mutant enzyme R136K, at pH 7.5 and 25°C); Arabidopsis thaliana [Lee 2016]
- 0.033 s-1 for 3-(2'-methylthio)ethylmalate (mutant F137L, pH not specified in the publication, temperature not specified in the publication); Arabidopsis thaliana [He 2011a]
- 0.045 s-1 for (2R,3S)-3-isopropylmalate (mutant enzyme D217A, at pH 7.6 and 20°C); Thermus thermophilus [Graczer 2016]
- 0.08 s-1 for (2R,3S)-3-isopropylmalate (wild-type HICDH, pH 8.0, 37°C); Thermus thermophilus [Suzuki 2010]
- 0.09 s-1 for isopropylmalate (pH 7.3, 21°C, reaction with NADP+, mutant enzyme S226R/D278K/I279Y); Thermus thermophilus [Chen 1996]
- 0.09 s-1 for NADP+ (pH 7.3, 21°C, reaction with isopropylmalate, mutant enzyme S226R/D278K/I279Y); Thermus thermophilus [Chen 1996]
- 0.1 s-1 for NADP+ (pH 7.3, 21°C, reaction with tartrate, wild-type enzyme); Thermus thermophilus [Dean 1995]
- 0.1 s-1 for Tartrate (pH 7.3, 21°C, reaction with NADP+, wild-type enzyme); Thermus thermophilus [Dean 1995]
- 0.108 s-1 for (2R,3S)-3-isopropylmalate (mutant enzyme Y139A, at pH 7.6 and 20°C); Thermus thermophilus [Graczer 2016]
- 0.15 s-1 for isopropylmalate (pH 7.3, 21°C, reaction with NAD+, wild-type enzyme); Thermus thermophilus [Chen 1996]
- 0.15 s-1 for NAD+ (pH 7.3, 21°C, reaction with isopropylmalate, wild-type enzyme); Thermus thermophilus [Chen 1996]
- 0.19 s-1 for malate (pH 7.3, 21°C, reaction with NAD+, mutant enzyme E87Q); Thermus thermophilus [Dean 1995]
- 0.19 s-1 for NAD+ (pH 7.3, 21°C, reaction with tartrate, wild-type enzyme or reaction with malate, mutant enzyme E87Q); Thermus thermophilus [Dean 1995]
- 0.19 s-1 for Tartrate (pH 7.3, 21°C, reaction with NAD+, wild-type enzyme); Thermus thermophilus [Dean 1995]
- 0.2 s-1 for isopropylmalate (pH 7.3, 21°C, reaction with NAD+, mutant enzyme E87G); Thermus thermophilus [Dean 1995]
- 0.2 s-1 for NAD+ (pH 7.3, 21°C, reaction with isopropylmalate, mutant enzyme E87G); Thermus thermophilus [Dean 1995]
- 0.21 s-1 for isopropylmalate (pH 7.3, 21°C, reaction with NAD+, mutant enzyme E87Q); Thermus thermophilus [Dean 1995]
- 0.21 s-1 for NAD+ (pH 7.3, 21°C, reaction with isopropylmalate, mutant enzyme E87Q); Thermus thermophilus [Dean 1995]
- 0.21 s-1 for NAD+ (pH 7.3, 21°C, reaction with tartrate, mutant enzyme E87G); Thermus thermophilus [Dean 1995]
- 0.21 s-1 for Tartrate (pH 7.3, 21°C, reaction with NAD+, mutant enzyme E87G); Thermus thermophilus [Dean 1995]
- 0.233 s-1 for (2R,3S)-3-isopropylmalate (mutant enzyme Y181F, at pH 7.5 and 25°C); Arabidopsis thaliana [Lee 2016]
- 0.24 s-1 for isopropylmalate (pH 7.3, 21°C, reaction with NAD+, wild-type enzyme); Thermus thermophilus [Dean 1995]
- 0.24 s-1 for NAD+ (pH 7.3, 21°C, reaction with isopropylmalate, wild-type enzyme); Thermus thermophilus [Dean 1995]
- 0.26 s-1 for homoisocitrate (at pH 8.0 and 60°C); Sulfolobus acidocaldarius [Takahashi 2016]
- 0.26 s-1 for isopropylmalate (pH 7.3, 21°C, reaction with NADP+, wild-type enzyme); Thermus thermophilus [Chen 1996]
- 0.26 s-1 for malate (pH 7.3, 21°C, reaction with NAD+, mutant enzyme E87G); Thermus thermophilus [Dean 1995]
- 0.26 s-1 for NAD+ (pH 7.3, 21°C, reaction with malate, mutant enzyme E87G or reaction with tartrate, mutant enzyme E87Q); Thermus thermophilus [Dean 1995]
- 0.26 s-1 for NADP+ (pH 7.3, 21°C, reaction with isopropylmalate, wild-type enzyme); Thermus thermophilus [Chen 1996]
- 0.26 s-1 for Tartrate (pH 7.3, 21°C, reaction with NAD+, mutant enzyme E87Q); Thermus thermophilus [Dean 1995]
- 0.27 s-1 for 3-(2'-methylthio)ethylmalate (mutant L134F, pH not specified in the publication, temperature not specified in the publication); Arabidopsis thaliana [He 2011a]
- 0.3 s-1 for (2R,3S)-3-isopropylmalate (mutant E57V/S72I/R85M/Y86A/M208T/V238M/R310M, pH 8.0, 37°C); Thermus thermophilus [Suzuki 2010]
- 0.367 s-1 for 3-(2'-methylthio)ethylmalate (mutant L133F, pH not specified in the publication, temperature not specified in the publication); Arabidopsis thaliana [He 2011a]
- 0.37 s-1 for NAD+ (pH 8.0, 25°C, wild-type enzyme); Thermus thermophilus [Akanuma 2019]
- 0.4 s-1 for (2R,3S)-3-isopropylmalate (mutant R85V/Y86A, pH 8.0, 37°C); Thermus thermophilus [Suzuki 2010]
- 0.41 s-1 for D-malate (pH 7.5, 37°C); Escherichia coli [Khan 2020]
- 0.433 s-1 for (2R,3S)-3-isopropylmalate (mutant enzyme D245A, at pH 7.6 and 20°C); Thermus thermophilus [Graczer 2016]
- 0.47 s-1 for (2R,3S)-3-isopropylmalate (mutant enzyme L132A, at pH 7.5 and 25°C); Arabidopsis thaliana [Lee 2016]
- 0.48 s-1 for isopropylmalate (pH 7.3, 21°C, reaction with NAD+, mutant enzyme S226R); Thermus thermophilus [Chen 1996]
- 0.48 s-1 for NAD+ (pH 7.3, 21°C, reaction with isopropylmalate, mutant enzyme S226R); Thermus thermophilus [Chen 1996]
- 0.55 s-1 for (2R,3S)-3-isopropylmalate (mutant enzyme N102A, at pH 7.6 and 20°C); Thermus thermophilus [Graczer 2016]
- 0.583 s-1 for (2R,3S)-3-isopropylmalate (mutant enzyme Y181H, at pH 7.5 and 25°C); Arabidopsis thaliana [Lee 2016]
- 0.6 s-1 for (2R,3S)-3-isopropylmalate (mutant E57V/S72I/R85M/Y86A/M208T/F217Y/V238M, pH 8.0, 37°C); Thermus thermophilus [Suzuki 2010]
- 0.62 s-1 for (2R,3S)-3-isopropylmalate (mutant L133F, pH not specified in the publication, temperature not specified in the publication); Arabidopsis thaliana [He 2011a]
- 0.622 s-1 for (2R,3S)-3-isopropylmalate (wild-type, pH not specified in the publication, temperature not specified in the publication); Arabidopsis thaliana [He 2011a]
- 0.73 s-1 for (2R,3S)-3-isopropylmalate (mutant L134F, pH not specified in the publication, temperature not specified in the publication); Arabidopsis thaliana [He 2011a]
- 0.85 s-1 for 3-(2'-methylthio)ethylmalate (wild-type, pH not specified in the publication, temperature not specified in the publication); Arabidopsis thaliana [He 2011a]
- 0.88 s-1 for isopropylmalate (pH 7.3, 21°C, reaction with NADP+, mutant enzyme S226R); Thermus thermophilus [Chen 1996]

References:
[Yamada 1990] Yamada, T.; Akutsu, N.; Miyazaki, K.; Kakinuma, K.; Yoshida, M.; Oshima, T. Purification, catalytic properties, and thermal stability of threo-Ds-3-isopropylmalate dehydrogenase coded by leuB gene from an extreme thermophile, Thermus thermophilus strain HB8 (1990), J. Biochem., 108, 449-456.
[Parsons 1970] Parsons, S.J.; Burns, R.O. beta-Isopropylmalate dehydrogenase (Salmonella typhimurium) (1970), Methods Enzymol., 17A, 793-799.
[Rabin 1969] Rabin, R.; Urbano, C.; Ajl, S.J. Isoenzymes of beta-isopropylmalate dehydrogenase from Pseudomonas aeruginosa (1969), Arch. Biochem. Biophys., 134, 259-261.
[Parsons 1969] Parsons, S.J.; Burns, R.O. Purification and properties of beta-isopropylmalate dehydrogenase (1969), J. Biol. Chem., 244, 996-1003.
[Dean 1995] Dean, A.M.; Dvorak, L. The role of glutamate 87 in the kinetic mechanism of Thermus thermophilus isopropylmalate dehydrogenase (1995), Protein Sci., 4, 2156-2167.
[Suzuki 2001] Suzuki, T.; Yasugi, M.; Arisaka, F.; Yamagishi, A.; Oshima, T. Adaptation of a thermophilic enzyme, 3-isopropylmalate dehydrogenase, to low temperatures (2001), Protein Eng., 14, 85-91.
[Akanuma 1997] Akanuma, S.; Qu, C.; Yamagishi, A.; Tanaka, N.; Oshima, T. Effect of polar side chains at position 172 on thermal stability of 3-isopropylmalate dehydrogenase from Thermus thermophilus (1997), FEBS Lett., 410, 141-144.
[Chen 1996] Chen, R.; Greer, A.; Dean, A.M. Redesigning secondary structure to invert coenzyme specificity in isopropylmalate dehydrogenase (1996), Proc. Natl. Acad. Sci. USA, 93, 12171-12176.
[Matsunami 1998] Matsunami, H.; Kawaguchi, H.; Inagaki, K.; Eguchi, T.; Kakinuma, K.; Tanaka, H. Overproduction and substrate specificity of 3-isopropylmalate dehydrogenase from Thiobacillus ferrooxidans (1998), Biosci. Biotechnol. Biochem., 62, 372-373.
[Kawaguchi 1993] Kawaguchi, H.; Inagaki, K.; Kuwata, Y.; Tanaka, H.; Tano, T. 3-Isopropylmalate dehydrogenase from chemolithoautotroph Thiobacillus ferrooxidans: DNA sequence, enzyme purification, and characterization (1993), J. Biochem., 114, 370-377.
[Wallon 1997b] Wallon, G.; Yamamoto, K.; Kirino, H.; Yamagishi, A.; Lovett, S.T.; Petsko, G.A.; Oshima, T. Purification, catalytic properties and thermostability of 3-isopropylmalate dehydrogenase from Escherichia coli (1997), Biochim. Biophys. Acta, 1337, 105-112.
[Suzuki 2002] Suzuki, T.; Yasugi, M.; Arisaka, F.; Oshima, T.; Yamagishi, A. Cold-adaptation mechanism of mutant enzymes of 3-isopropylmalate dehydrogenase from Thermus thermophilus (2002), Protein Eng., 15, 471-476.
[Watanabe 2006a] Watanabe, K.; Yamagishi, A. The effects of multiple ancestral residues on the Thermus thermophilus 3-isopropylmalate dehydrogenase (2006), FEBS Lett., 580, 3867-3871.
[Suzuki 1997] Suzuki, T.; Inoki, Y.; Yamagishi, A.; Iwasaki, T.; Wakagi, T.; Oshima, T. Molecular and phylogenetic characterization of isopropylmalate dehydrogenase of a thermoacidophilic archaeon, Sulfolobus sp. strain 7 (1997), J. Bacteriol., 179, 1174-1179.
[Drevland 2007] Drevland, R.M.; Waheed, A.; Graham, D.E. Enzymology and evolution of the pyruvate pathway to 2-oxobutyrate in Methanocaldococcus jannaschii (2007), J. Bacteriol., 189, 4391-4400.
[Ohkuri 2007] Ohkuri, T.; Yamagishi, A. The effects of mutations at position 253 on the thermostability of the Bacillus subtilis 3-isopropylmalate dehydrogenase subunit interface (2007), J. Biochem., 141, 791-797.
[Sasaki 2008] Sasaki, M.; Uno, M.; Akanuma, S.; Yamagishi, A. Random mutagenesis improves the low-temperature activity of the tetrameric 3-isopropylmalate dehydrogenase from the hyperthermophile Sulfolobus tokodaii (2008), Protein Eng. Des. Sel., 21, 721-727.
[Suzuki 2010] Suzuki, Y.; Asada, K.; Miyazaki, J.; Tomita, T.; Kuzuyama, T.; Nishiyama, M. Enhancement of latent 3-isopropylmalate dehydrogenase activity of promiscuous homoisocitrate dehydrogenase by directed evolution (2010), Biochem. J., 431, 401-410.
[Kasahara 2009] Kasahara, R.; Sato, T.; Tamegai, H.; Kato, C. Piezo-adapted (2R,3S)-3-isopropylmalate dehydrogenase of the obligate piezophile Shewanella benthica DB21MT-2 isolated from the 11,000-m depth of the Mariana Trench (2009), Biosci. Biotechnol. Biochem., 73, 2541-2543.
[Graczer 2013] Graczer, E.; Lionne, C.; Zavodszky, P.; Chaloin, L.; Vas, M. Transient kinetic studies reveal isomerization steps along the kinetic pathway of Thermus thermophilus 3-isopropylmalate dehydrogenase (2013), FEBS J., 280, 1764-1772.
[He 2011a] He, Y.; Galant, A.; Pang, Q.; Strul, J.; Balogun, S.; Jez, J.; Chen, S. Structural and functional evolution of isopropylmalate dehydrogenases in the leucine and glucosinolate pathways of Arabidopsis thaliana (2011), J. Biol. Chem., 286, 28794-28801.
[Graczer 2016] Graczer, E.; Szimler, T.; Garamszegi, A.; Konarev, P.V.; Labas, A.; Olah, J.; Pallo, A.; Svergun, D.I.; Merli, A.; Zavodszky, P.; Weiss, M.S.; Vas, M. Dual role of the active site residues of Thermus thermophilus 3-isopropylmalate dehydrogenase: chemical catalysis and domain closure (2016), Biochemistry, 55, 560-574.
[Hamajima 2016] Hamajima, Y.; Nagae, T.; Watanabe, N.; Ohmae, E.; Kato-Yamada, Y.; Kato, C. Pressure adaptation of 3-isopropylmalate dehydrogenase from an extremely piezophilic bacterium is attributed to a single amino acid substitution (2016), Extremophiles, 20, 177-186.
[Takahashi 2016] Takahashi, K.; Nakanishi, F.; Tomita, T.; Akiyama, N.; Lassak, K.; Albers, S.V.; Kuzuyama, T.; Nishiyama, M. Characterization of two ?-decarboxylating dehydrogenases from Sulfolobus acidocaldarius (2016), Extremophiles, 20, 843-853.
[Graczer 2015] Graczer, E.; Pallo, A.; Olah, J.; Szimler, T.; Konarev, P.V.; Svergun, D.I.; Merli, A.; Zavodszky, P.; Weiss, M.S.; Vas, M. Glutamate 270 plays an essential role in K+-activation and domain closure of Thermus thermophilus isopropylmalate dehydrogenase (2015), FEBS Lett., 589, 240-245.
[Lee 2016] Lee, S.G.; Nwumeh, R.; Jez, J.M. Structure and mechanism of isopropylmalate dehydrogenase from Arabidopsis thaliana: insights on leucine and aliphatic glucosinolate biosynthesis (2016), J. Biol. Chem., 291, 13421-13430.
[Kotsuka 1996] Kotsuka, T.; Akanuma, S.; Tomuro, M.; Yamagishi, A.; Oshima, T. Further stabilization of 3-isopropylmalate dehydrogenase of an extreme thermophile, Thermus thermophilus, by a suppressor mutation method (1996), J. Bacteriol., 178, 723-727 .
[Khan 2020] Khan, M.S.; Gargiulo, S.; Soumillion, P. Promiscuous activity of 3-isopropylmalate dehydrogenase produced at physiological level affords Escherichia coli growth on D-malate (2020), FEBS Lett., 594, 2421-2430 .
[Furukawa 2020] Furukawa, R.; Toma, W.; Yamazaki, K.; Akanuma, S. Ancestral sequence reconstruction produces thermally stable enzymes with mesophilic enzyme-like catalytic properties (2020), Sci. Rep., 10, 15493 .
[Akanuma 2019] Akanuma, S.; Bessho, M.; Kimura, H.; Furukawa, R.; Yokobori, S.; Yamagishi, A. Establishment of mesophilic-like catalytic properties in a thermophilic enzyme without affecting its thermal stability (2019), Sci. Rep., 9, 9346 .